Proposed model for the role of AMPK/FoxO3a signaling in the ASIC1a-mediated autophagy in rat articular chondrocytes
ASIC1a Promotes Acid-Induced Autophagy in Rat Articular Chondrocytes through the AMPK/FoxO3a Pathway. Beibei Dai, et al. Int J Mol Sci. 2017 Oct;18(10):2125. PMC5666807, Figure 7

Automatic matches of the figure's words to Homo sapiens gene names (unchecked): PRKAA1, PRKAG1, FOXO3, PRKAG2, PRKAA2, PRKAB1, PRKAG3, PRKAB2
